A pathway in Rattus norvegicus.

How the pathway is wired:
- Reactive Oxygen Species leads to (Mapk10, Mapk14)
- Repression of ROS- producing systems leads to (Cyba, Xdh, Maoa) + Nfix
- (Mapk10, Mapk14) leads to Activation
- Activation leads to (Fos, Junb) + (Sp1, Nfkb1, Nrf2)
- (Fos, Junb) leads to Nfkb1 (dashed line)
- Adaptive response leads to Activation
- Nfix leads to Cyp1a1
- (Sp1, Nfkb1, Nrf2) leads to (Hmox1, Gpx1, Gpx3, Ugt1a6 (Ugt1a6a), Nqo1)
- Fos leads to (Hmox1, Gpx1, Gpx3, Ugt1a6 (Ugt1a6a), Nqo1) (dashed line)

Also drawn, without a connecting line: (Mgst1, Sod2, GSTT2, Sod3, Gsr, Sod1); (MT1X, Gclc, Txnrd2, Cat, Txnrd1, Txn2)

Members (27): Mgst1, Sp1, Sod2, Nfkb1, Nfix, Mapk10, Gclc, Hmox1, Mapk14, Cyba, Txnrd2, Fos, Cat, Cyp1a1, Junb, Gstt2, Sod3, Gpx1, Xdh, Txnrd1, Gpx3, Ugt1a6a, Maoa, Gsr, Txn2, Nqo1, Sod1

This is the pathway: Oxidative stress response
Rattus norvegicus pathway, WikiPathways WP173
This pathway was inferred from Homo sapiens pathway WP408(r21540)] with a 89% conversion rate.
Classified as: oxidative stress response pathway

Oxidative stress represents an imbalance between the production and manifestation of reactive oxygen species and a biological system's ability to readily detoxify the reactive intermediates or to repair the resulting damage. Disturbances in the normal redox state of tissues can cause toxic effects through the production of peroxides and free radicals that damage all components of the cell, including proteins, lipids, and DNA. Some reactive oxidative species can even act as messengers through a phenomenon called redox signaling.
In humans, oxidative stress is involved in many diseases. Examples include sickle cell disease,[1] atherosclerosis, Parkinson's disease, heart failure, myocardial infarction, Alzheimer's disease, schizophrenia, bipolar disorder, fragile X syndrome[2] and chronic fatigue syndrome, but short-term oxidative stress may also be important in prevention of aging by induction of a process named mitohormesis.[3] Reactive oxygen species can be beneficial, as they are used by the immune system as a way to attack and kill pathogens.
Source: Wikipedia

Diagram labels: Stress-regulated MAP kinase; Inhibition of oxidases; TF inhibition; Immediate-early gene induction; TF activation; Repression; Induction of antioxidant genes
Notes on components:
- Cyba: Probe set ID: u18729